PPP2R2A: pathway-derived functional interactions
Reactome functional interaction network. Organism: Homo sapiens.

- PPP2R2A acts on [activation, catalysis] RAF1.
- PPP2R2A acts on [activation, same complex, shared input] EIF4G1, NCBP1, NCBP2, PABPC1, SMG5, SMG6, SMG7.
- PPP2R2A acts on [activation] KSR1, RPS6KB1, SFN, YWHAE, YWHAH, YWHAZ.
- PPP2R2A acts on [catalysis] BANF1, FOXM1, YAP1.
- PPP2R2A acts on and is inhibited (-) by [activation, inhibition] YWHAB, YWHAG, YWHAQ.
- PPP2R2A is acted on by [activation] EGF, EGFR.
- PPP2R2A is functionally linked, without direction, to [same complex, same reaction, shared input] PPP2CA.
- PPP2R2A is functionally linked, without direction, to [same complex, shared input] ANKLE2, ANXA2, CASC3, EIF4A3, ETF1, FAU, GSPT1, GSPT2, ITGA5, ITGB1, MAGOH, MAGOHB, PDE4D, PPP2R1A, RBM8A, RNPS1, RPL10, RPL10A, RPL11, RPL12, RPL13, RPL13A, RPL14, RPL15, RPL17, RPL18, RPL18A, RPL19, RPL21, RPL22, RPL23, RPL23A, RPL24, RPL26, RPL27, RPL27A, RPL28, RPL29, RPL3, RPL30, RPL31, RPL32, RPL34, RPL35, RPL35A, RPL36, RPL36A, RPL37, RPL37A, RPL38, RPL39, RPL4, RPL41, RPL5, RPL6, RPL7, RPL7A, RPL8, RPL9, RPLP0, RPLP1, RPLP2, RPS10, RPS11, RPS12, RPS13, RPS14, RPS15, RPS15A, RPS16, RPS17, RPS18, RPS19, RPS2, RPS20, RPS21, RPS23, RPS24, RPS25, RPS26, RPS27, RPS27A, RPS28, RPS29, RPS3, RPS3A, RPS4X, RPS4Y1, RPS5, RPS6, RPS7, RPS8, RPS9, RPSA, TGFBR1, TGFBR2, UBA52, UPF1, UPF2, UPF3A, UPF3B.
- PPP2R2A is functionally linked, without direction, to [same reaction] PPP2CB.
- PPP2R2A is functionally linked, without direction, to [shared input] DCP1A, PNRC2, SMG1, SMG8, SMG9.
- PPP2R2A is inhibited by (-) [inhibition] AKT1, AKT2, AKT3.